Organism: Homo sapiens
Source: CollecTRI
Content: signed transcription factor to target gene interactions collected from curated and text-mined resources

Activated targets (5):
- BEST1 (bestrophin 1): ExTRI, SIGNOR, TRRUST; PMID 18849347
- NR2E3 (nuclear receptor subfamily 2 group E member 3): TRRUST; PMID 18294621
- PDE6A (phosphodiesterase 6A): ExTRI, NTNU curated; PMID 15001570
- RBP3 (retinol binding protein 3): ExTRI, SIGNOR, TRRUST; PMID 10354480, 11934446, 12409453, 15277472, 17760566
- RS1 (retinoschisin 1): ExTRI, GEREDB, SIGNOR, TRRUST; PMID 18927113, 23565263

Repressed targets (3):
- POU5F1 (POU class 5 homeobox 1): GEREDB; PMID 18172122, 19850845
- PAX6 (paired box 6): GEREDB; PMID 18172122, 19850845
- PCNA (proliferating cell nuclear antigen): GEREDB; PMID 18172122, 19850845

Targets with no sign in the literature, counted as activated by default (23):
- BTRC (beta-transducin repeat containing E3 ubiquitin protein ligase): ExTRI; PMID 16778892
- FSCN2 (fascin actin-bundling protein 2, retinal): ExTRI, NTNU curated; PMID 10783262
- ATXN7 (ataxin 7): ExTRI; PMID 14613968
- ABCA4 (ATP binding cassette subfamily A member 4): ExTRI; PMID 15967807
- SAMD7 (sterile alpha motif domain containing 7): ExTRI; PMID 23565263
- ASMT (acetylserotonin O-methyltransferase): ExTRI; PMID 11677252
- RHO (rhodopsin): ExTRI, NTNU curated, SIGNOR, TRRUST; PMID 11007889, 12566383, 15277472, 17141759, 17653056, 18854042, 24301678, 24499263
- IGF2BP1 (insulin like growth factor 2 mRNA binding protein 1): ExTRI; PMID 23038779
- BANF1 (barrier to autointegration nuclear assembly factor 1): ExTRI; PMID 12215455
- IGF2 (insulin like growth factor 2): ExTRI; PMID 15355996
- PRPH2 (peripherin 2): ExTRI; PMID 11468275, 18927113, 21392589, 23565263
- ALDH7A1 (aldehyde dehydrogenase 7 family member A1): ExTRI; PMID 15781457
- GRB10 (growth factor receptor bound protein 10): ExTRI; PMID 10348924, 10354480, 10866677, 11934446, 12409453, 15277472, 17760566
- KNTC1 (kinetochore associated 1): ExTRI; PMID 12566383
- IPO13 (importin 13): ExTRI; PMID 15143176
- GUCY2D (guanylate cyclase 2D, retinal): ExTRI; PMID 15967807
- AANAT (aralkylamine N-acetyltransferase): ExTRI; PMID 24877634
- PDE6B (phosphodiesterase 6B): ExTRI; PMID 17141759
- NRL (neural retina leucine zipper): ExTRI; PMID 15001570, 21865162, 24382353
- GNGT1 (G protein subunit gamma transducin 1): ExTRI; PMID 17306630
- SAG (S-antigen visual arrestin): ExTRI; PMID 10336455
- OPN1SW (opsin 1, short wave sensitive): ExTRI; PMID 16574740, 19014374
- KCNV2 (potassium voltage-gated channel modifier subfamily V member 2): ExTRI; PMID 24664678

Transcription factor: CRX (cone-rod homeobox)
